Bipolar disorder: involvement of signaling cascades and AMPA receptor trafficking at synapses
Bipolar disorder: involvement of signaling cascades and AMPA receptor trafficking at synapses. JING DU, et al. Neuron Glia Biol. ;1(3):231-243. PMC2763507, F1

Cell-surface receptors transduce extracellular signals such as neurotransmitters and neuropeptides into the interior of the cell. Most neurotransmitters and neuropeptides communicate with other cells by activating seven-transmembrane-spanning G-protein-coupled receptors (GPCRs). As their name implies, GPCRs activate G proteins, which are composed of α and βγ subunits. Two families of proteins turn off the GPCR signal and might, therefore, represent attractive targets for new medication development. G-protein-coupled-receptor kinases (GRKs) phosphorylate GPCRs, thereby uncoupling them from their respective G proteins. GTPase-activating proteins (GAPs, also called RGS or regulators of G-protein-signaling proteins) accelerate the G-protein turn-off reaction (an intrinsic GTPase activity). Two major signaling cascades that are activated by GPCRs are the cAMP-generating second-messenger system and the PI system. cAMP activates PKA, a pathway that has been implicated in the therapeutic effects of antidepressants. Among the potential targets for the development of new antidepressants are phosphodiesterases (PDEs) that catalyze the breakdown of cAMP. Thus, PDE inhibitors are expected to sustain the cAMP signal and might represent an antidepressant-augmenting strategy. Activation of receptors coupled to PI hydrolysis results in the breakdown of phosphoinositide 4,5-biphosphate (PIP2) into two second messengers, inositol 4,5-trisphosphate (IP3) and diacylglycerol (DAG). IP mobilizes Ca2+ from intracellular stores, whereas DAG is an endogenous activator of PKC, which is also activated directly by Ca2+. PKC, PKA and other Ca2+-dependent kinases either directly or indirectly activate several transcription factors, including CREB, CREM, ATF-1, c-Fos, c-Jun, Jun-D and ΔFos B. Endogenous growth factors such as BDNF utilize different types of signaling pathways. BDNF binds to and activates its tyrosine kinase receptor (TrkB), which facilitates the recruitment of other proteins (SHC and SOS) and results in the activation of the ERK–MAP kinase cascade (via sequential activation of Ras, Raf, MEK, Erk and Rsk). In addition to regulating several transcription factors, the ERK–MAP kinase casade, via Rsk, down-regulates BAD, a pro-apoptotic protein. Enhancing the ERK–MAP kinase cascade might have similar effects to endogenous neurotrophic factors; one potential strategy is to utilize inhibitors of MAP kinase phosphatases (to inhibit the turn-off reaction) as potential drugs with neurotrophic properties. In addition to utilizing GPCRs, many neurotransmitters (e.g. glutamate and GABA) produce their responses via ligand-gated ion channels. Although these responses are very rapid, they bring about more stable changes via regulation of gene transcription. One pathway that is gaining increasing attention in adult mammalian neurobiology is the Wnt signaling pathway. Wnts are a group of glycoproteins that are active in development and play important roles in the mature brain. Binding of Wnts to the Wnt receptor (WntR) activates an intermediary protein, Disheveled, which regulates GSK-3β. GSK-3β exerts many cellular effects; it regulates cytoskeletal proteins, including tau, and has an important role in determining cell-survival/cell-death decisions. GSK-3β has been identified recently as a target for the action of lithium. GSK-3β also regulates the phosphorylation of β-catenin, a protein that, when dephosphorylated, acts as a transcription factor at lymphoid enhancer factor (LEF) sites. Additional abbreviations: CREB, cAMP response element binding protein; Rq and Rs, extracellular GPCRs that are coupled to stimulation and inhibition of adenylate cyclases, respectively; Rq/11, GPCR coupled to activation of PLC; MARCKS, myristoylated alanine rich C kinase substrate, which is associated with several neuroplastic events; PLC, phospholipase C.

Automatic matches of the figure's words to Homo sapiens gene names (unchecked): BDNF, BAD, MARCKS, CTNNB1, JUND
